Organism: Moorella thermoacetica (strain ATCC 39073 / JCM 9320)

Sub-pathway: O-acetyl-L-homoserine from L-homoserine
Step 1 of 1: Homoserine O-acetyltransferase, gene metXA (Moth_1308), UniProt Q2RIW8, EC 2.3.1.31
  L-homoserine + acetyl-CoA = O-acetyl-L-homoserine + CoA [RHEA:13701]
  Location: Cytoplasm
  Function: Transfers an acetyl group from acetyl-CoA to L-homoserine, forming acetyl-L-homoserine.
  Evidence for the pathway: by sequence model

Pathway: L-methionine biosynthesis via de novo pathway (amino-acid biosynthesis) in Moorella thermoacetica (strain ATCC 39073 / JCM 9320).
